Isolation, Biosynthesis, and Biological Activity of Polycyclic Xanthones From Actinomycetes
Isolation, Biosynthesis, and Biological Activity of Polycyclic Xanthones From Actinomycetes. Hui-Qing Yu, et al. Front Microbiol. 2022;13:922089. PMC9327801, F10

The proposed biosynthetic pathway of arixanthomycin A (59).
